# FLVCR2
Organism: Homo sapiens
Protein name: Choline/ethanolamine transporter FLVCR2

Ligands in cell-cell communication lists:
1. Heme: listed by MEBOCOST; metabolite transporter; PMID 20823265